pregnenolone,NADPH:oxygen oxidoreductase (7alpha-hydroxylating)
KEGG reaction R08943

[Equation]
Pregnenolone + NADPH + H+ + Oxygen <=> 7alpha-Hydroxypregnenolone + NADP+ + H2O

[Compounds]
- H2O (C00001, H2O)
- NADPH (C00005, C21H30N7O17P3)
- NADP+ (C00006, C21H29N7O17P3)
- Oxygen (C00007, O2)
- H+ (C00080, H)
- Pregnenolone (C01953, C21H32O2)
- 7alpha-Hydroxypregnenolone (C18038, C21H32O3)

[Substrate-product pairs]
- NADPH / NADP+ (RC00001)
- Pregnenolone / 7alpha-Hydroxypregnenolone (RC00524)

[Pathways]
- Steroid hormone biosynthesis (map00140)

[Enzymes]
- 25/26-hydroxycholesterol 7alpha-hydroxylase (EC 1.14.14.29)

[Orthologs]
- 25/26-hydroxycholesterol 7alpha-hydroxylase (CYP7B, K07430): human CYP7B1
